MNXR143055: Photon emission

Reaction: Photon (380 to 750 nm, visible spectrum) [side 1] = Photon (380 to 750 nm, visible spectrum) [side 2]
Mass and charge balanced. Transport between compartments.
Compounds:
- Photon (380 to 750 nm, visible spectrum) (MNXM145712; biggM:photonVis)

The same reaction in each source database:
- BiGG EX_photonVis_e (Photon emission): Photon (380 to 750 nm, visible spectrum) [model boundary] = Photon (380 to 750 nm, visible spectrum) [extracellular]
